Possible Homo sapiens genes, matched automatically to the figure's text: MT-CO2, PDK1, PIK3CA, MUSK
Possible Mus musculus genes, matched automatically to the figure's text: mt-Co2, Pdk1, Pik3ca, Musk

Caption: Model of the let-7f-5p regulates the PI3K/AKT/COX2 signaling pathway in forest musk deer lung fibroblast cell.
Paper: MicroRNA let-7f-5p regulates PI3K/AKT/COX2 signaling pathway in bacteria-induced pulmonary fibrosis via targeting of PIK3CA in forest musk deer. Wei Zhao, et al. PeerJ. 2022;10:e14097. PMC9547585, F7
Pathway figure: The let-7f-5p regulates the PI3K/AKT/COX2 signaling pathway in forest musk deer lung fibroblast cell
